Adenosylcobalamin biosynthesis in Listeria innocua serovar 6a (strain ATCC BAA-680 / CLIP 11262)

Class: Cofactor biosynthesis

Member: Cobalamin biosynthesis protein CobD, gene cobD (lin1155), UniProt Q92CL6
  Location: Cell membrane; Multi-pass membrane protein
  Function: Converts cobyric acid to cobinamide by the addition of aminopropanol on the F carboxylic group.
  Evidence for the pathway: by sequence model
Member: Cobyric acid synthase, gene cobQ (lin1171), UniProt Q92CK0
  Function: Catalyzes amidations at positions B, D, E, and G on adenosylcobyrinic A,C-diamide. NH(2) groups are provided by glutamine, and one molecule of ATP is hydrogenolyzed for each amidation.
  Evidence for the pathway: by sequence model

Sub-pathway: cob(II)yrinate a,c-diamide from sirohydrochlorin (anaerobic route)
Step 6 of 10: Cobalt-precorrin-5B C(1)-methyltransferase, gene cbiD (lin1157), UniProt Q92CL4, EC 2.1.1.195
  Co-precorrin-5B + S-adenosyl-L-methionine = Co-precorrin-6A + S-adenosyl-L-homocysteine [RHEA:26285]
  Evidence for the pathway: by sequence model
Step 10 of 10: Cobyrinate a,c-diamide synthase, gene cbiA (lin1154), UniProt Q92CL7, EC 6.3.5.11
  cob(II)yrinate + 2 L-glutamine + 2 ATP + 2 H2O = cob(II)yrinate a,c diamide + 2 L-glutamate + 2 ADP + 2 phosphate + 2 H(+) [RHEA:26289]
  Cofactors: Mg(2+)
  Function: Catalyzes the ATP-dependent amidation of the two carboxylate groups at positions a and c of cobyrinate, using either L-glutamine or ammonia as the nitrogen source.
  Evidence for the pathway: by sequence model

Sub-pathway: adenosylcobalamin from cob(II)yrinate a,c-diamide
Step 7 of 7: Adenosylcobinamide-GDP ribazoletransferase, gene cobS (lin1112), UniProt Q92CQ9, EC 2.7.8.26
  alpha-ribazole + adenosylcob(III)inamide-GDP = adenosylcob(III)alamin + GMP + H(+) [RHEA:16049]
  alpha-ribazole 5'-phosphate + adenosylcob(III)inamide-GDP = adenosylcob(III)alamin 5'-phosphate + GMP + H(+) [RHEA:23560]
  Cofactors: Mg(2+)
  Location: Cell membrane; Multi-pass membrane protein
  Evidence for the pathway: by sequence model
